Pathway figure: Adapted from KEGG colorectal cancer pathway [, , ]
Paper: Integrative Analysis of Cancer Pathway Progression and Coherence. Ertugrul Dalkic, et al. Proteomics Clin Appl. ;3(4):473-485. PMC3033602, Figure 1
Candidate Homo sapiens genes, from OCR of the figure and alias matching: APC, SMAD2, NIN, SMAD4, BAX, ACF, CASP9, FOS
